MNXR169999: reaction in the MetaNetX namespace

Reaction: H(+) (MNXM1) + ethanolamine (MNXM218) + 1-hexadecanoyl-sn-glycero-3-phosphate (MNXM732965) = 1-hexadecanoyl-sn-glycero-3-phosphoethanolamine (MNXM32511) + H2O (WATER)
Mass and charge balanced.
Compounds:
- H(+) (MNXM1; mnx:PROTON), H, charge 1, SMILES [H+]
- ethanolamine (MNXM218; chebi:57603), C2H8NO, charge 1, SMILES [NH3+]CCO
- 1-hexadecanoyl-sn-glycero-3-phosphate (MNXM732965; chebi:57518), C19H37O7P, charge -2, SMILES CCCCCCCCCCCCCCCC(=O)OC[C@@H](O)COP(=O)([O-])[O-]
- 1-hexadecanoyl-sn-glycero-3-phosphoethanolamine (MNXM32511; chebi:73004), C21H44NO7P, charge 0, SMILES CCCCCCCCCCCCCCCC(=O)OC[C@@H](O)COP(=O)([O-])OCC[NH3+]
- H2O (WATER; mnx:WATER), H2O, charge 0, SMILES [H]O[H]

The same reaction in each source database:
- Rhea 53172: 1-hexadecanoyl-sn-glycero-3-phosphoethanolamine + H2O = 1-hexadecanoyl-sn-glycero-3-phosphate + ethanolamine + H(+)
